A KEGG ortholog group

## Pathways
Human T-cell leukemia virus 1 infection (map05166)

Name of this ortholog: CREB-regulated transcription coactivator 3
KEGG ortholog K16334
Symbol: CRTC3, TORC3

## Genes in model organisms
Homo sapiens (human): CRTC3
Mus musculus (house mouse): Crtc3
Rattus norvegicus (rat): Crtc3
Danio rerio (zebrafish): crtc3

## References
Iourgenko V et al. Identification of a family of cAMP response element-binding protein coactivators by genome-scale functional analysis in mammalian cells. Proc Natl Acad Sci U S A 100:12147-52 (2003) doi:10.1073/pnas.1932773100
